Relations of Homo sapiens GAS8 in Comparative Toxicogenomics Database, through Pathway Commons

GAS8 is affected by 2,3,7,8-tetrachlorodibenzodioxine [PMID 21296121]; 2-methylcholine [PMID 21179406]; 2-palmitoylglycerol [PMID 37199045]; N(alpha)-methyl-L-tryptophan [PMID 31054353]; Selenium [PMID 19244175]; Vitamin E [PMID 19244175]; acrylamide [PMID 32763439]; aflatoxin B1 [PMID 27153756, 30157460]; benzo[a]pyrene [PMID 27901495]; crocidolite asbestos [PMID 17331233]; nickel sulfate [PMID 22714537]; paracetamol [PMID 26690555]; potassium chromate [PMID 22714537]; sodium arsenite [PMID 21925251]; valproic acid [PMID 29154799].